# L-Xylulose
KEGG compound C00312
Also called: L-threo-Pentulose; L-Lyxulose

## Properties
Formula: C5H10O5
Exact mass: 150.0528
Mol weight: 150.13

## Reactions
ATP + L-Xylulose <=> ADP + L-Xylulose 5-phosphate (R01901, EC 2.7.1.53)
ATP + L-Xylulose <=> ADP + L-Xylulose 1-phosphate (R01902, EC 2.7.1.5)
L-Arabitol + NAD+ <=> L-Xylulose + NADH + H+ (R01903, EC 1.1.1.12)
Xylitol + NADP+ <=> L-Xylulose + NADPH + H+ (R01904, EC 1.1.1.10)
3-Dehydro-L-gulonate <=> L-Xylulose + CO2 (R01905, EC 4.1.1.34)
L-Xylulose <=> L-Lyxose (R01906, EC 5.3.1.-)
Xylitol + NAD+ <=> L-Xylulose + NADH + H+ (R05831, EC 1.1.1.15)

## Pathways
Pentose and glucuronate interconversions (map00040)
Metabolic pathways (map01100)

## Modules
Glucuronate pathway (uronate pathway) (M00014)

## Classification
Compounds with biological roles > Carbohydrates > Monosaccharides > Ketoses

## Cross-references
CAS: 527-50-4
PubChem: 3606
ChEBI: 165240 17399
NIKKAJI: J13.211J
